cGMP (cpd00697) in ModelSEED biochemistry

formula C10H11N5O7P, charge -1, mass 344.0; SMILES Nc1nc2c(ncn2[C@@H]2O[C@@H]3COP(=O)([O-])O[C@H]3[C@H]2O)c(=O)[nH]1; InChIKey ZOOGRGPOEVQQDX-UUOKFMHZSA-M

Synonyms: 3',5'-Cyclic GMP; 3',5'-cyclic GMP; 3',5'-cyclic GMP anion; Cyclic GMP; Guanosine 3',5'-cyclic monophosphate; Guanosine 3',5'-cyclic phosphate; cyclic 3',5'-guanosine monophosphate; cyclic-GMP

KEGG C00942; MetaCyc CGMP; ChEBI 57746; BiGG 35cgmp

Formed in:
- GTP <=> PPi + cGMP (rxn00307, EC 4.6.1.1, 4.6.1.2)
- H+ [outside] + cGMP [outside] <=> H+ [inside] + cGMP [inside] (rxn05720)
- H2O + ATP => PPi + 2 H+ + cGMP (rxn38854, EC 3.6.1.19)
- H2O + dGTP => PPi + 2 H+ + cGMP (rxn38857, EC 3.6.1.19)
- H2O [inside] + ATP [inside] + cGMP [inside] => ADP [inside] + Phosphate [inside] + H+ [inside] + cGMP [outside] (rxn56042)
Consumed in:
- H2O + cGMP => H+ + GMP (rxn00920, EC 3.1.4.17, 3.1.4.35)